Caption: Mechanism of action of lapatinib. ERBB2 homodimerization or heterodimerization with other family members is promoted by binding of ligand (such as epithelial growth factor), and possibly by high receptor density secondary to ERBB2 amplification. Two key signaling pathways activated by receptor dimerization and activation are the Pi3K-Akt pathway, which promotes both cell survival and cell cycle progression, and the mitogen-activated protein kinase (MAPK) pathway, which stimulates proliferation. Lapatinib blocks the catalytic cleft of the ERBB1 and ERBB2 receptors, thereby preventing adenosine triphosphate binding and subsequent receptor phosphorylation leading to inhibition of downstream mitogenic signaling cascades.
Paper: Lapatinib: new opportunities for management of breast cancer. Julia Liao, et al. Breast Cancer (Dove Med Press). 2010;2:79-91. PMC3846530, F1
Pathway figure: Mechanism of action of lapatinib
